MNXR200866: reaction in the MetaNetX namespace

Reaction: acetate + tryptamine = N-acetyltryptamine + H2O
Mass and charge balanced.
Compounds:
- acetate (MNXM26; chebi:30089), C2H3O2, charge -1, SMILES CC(=O)[O-]
- tryptamine (MNXM806; chebi:57887), C10H13N2, charge 1, SMILES [NH3+]CCC1=CNC2=CC=CC=C12
- N-acetyltryptamine (MNXM63586; chebi:55515), C12H14N2O, charge 0, SMILES CC(=O)NCCC1=CNC2=CC=CC=C12
- H2O (WATER; mnx:WATER), H2O, charge 0, SMILES [H]O[H]

The same reaction in each source database:
- Rhea 67204: N-acetyltryptamine + H2O = tryptamine + acetate
